# hfq regulon

Organism: Pseudomonas aeruginosa PAO1
Source: Abasy Atlas

Activated targets (2):
- PA0714.1, PhrD: strong evidence
- rsmY (PA0527.1), regulatory RNA RsmY: strong evidence

Targets with no stated sign (7):
- foxI (PA2468), ECF sigma factor FoxI: strong evidence
- PA1300, ECF subfamily sigma-70 factor: strong evidence
- PA0149, ECF subfamily sigma-70 factor: strong evidence
- PA1363, ECF subfamily sigma-70 factor: strong evidence
- femI (PA1912), ECF sigma factor FemI: strong evidence
- sigX (PA1776), RNA polymerase sigma factor SigX: strong evidence
- pvdS (PA2426), extracytoplasmic-function sigma-70 factor: strong evidence

Regulator gene: PA4944, RNA-binding protein Hfq
